Organism: Pseudomonas aeruginosa PAO1
General function: Involved in 1-deoxy-D-xylulose-5-phosphate reductoisomerase activity
Specific function: Catalyzes the NADP-dependent rearrangement and reduction of 1-deoxy-D-xylulose-5-phosphate (DXP) to 2-C-methyl-D-erythritol 4-phosphate (MEP)

## Metabolites
1-Deoxy-D-xylulose 5-phosphate; 2-C-Methyl-D-erythritol-4-phosphate; Hydrogen ion; NADP; NADPH

## Gene Ontology
Function: 1-deoxy-D-xylulose-5-phosphate reductoisomerase activity; binding; catalytic activity; cation binding; ion binding; metal ion binding; oxidoreductase activity; oxidoreductase activity, acting on CH-OH group of donors; oxidoreductase activity, acting on the CH-OH group of donors, NAD or NADP as acceptor
Process: cellular lipid metabolic process; isoprenoid biosynthetic process; isoprenoid metabolic process; lipid metabolic process; metabolic process; oxidation reduction; primary metabolic process

Protein: 1-deoxy-D-xylulose 5-phosphate reductoisomerase (dxr, PA3650); also called DXP reductoisomerase, 1-deoxyxylulose-5-phosphate reductoisomerase, 2-C-methyl-D-erythritol 4-phosphate synthase